Effect of Erythropoietin and Its Derivatives on Ischemic Stroke Therapy: A Comprehensive Review
The Effect of Erythropoietin and Its Derivatives on Ischemic Stroke Therapy: A Comprehensive Review. Yuanyuan Ma, et al. Front Pharmacol. 2022;13:743926. PMC8892214, F2

EPO and EPO receptors. EPO has been demonstrated to interact with two classic receptors to initiate its pleiotrophic effects. A homodimeric receptor with two units of EPOR (yellow structures) is expressed on hematopoietic cells, while a heterodimeric receptor with one EPOR and one βcR (CD131) unit (yellow and cyan structure) is expressed on cells in non-hematopoietic tissues such as the brain, spleen, and lungs. EPO activates different intracellular pathways through EPORs, leading to anti-apoptotic gene expression and the inhibition of pro-apoptotic genes. These actions allow for cell survival, proliferation, and differentiation. Activation of the homodimeric EPOR/EPOR leads to erythropoiesis, while activation of the heterodimeric EPOR/βcR (CD131) leads to tissue repair and recovery (; ; ; ; ; ; ; ; ). The JAK/STAT (Janus kinase/signal transducer and activator of transcription) pathway is involved in many vital cellular processes, including cell growth, differentiation, proliferation, and regulatory immune functions; PI3K/AKT (Phosphatidylinositol-4,5-bisphosphate 3-kinase/protein kinase B) is activated by numerous genes and improves cell proliferation during erythropoiesis in hypoxia; ERK/MAPK (extracellular signal-regulated kinase/Mitogen-activated protein kinase) is the key signaling pathway that regulates a wide variety of cellular processes, including proliferation, differentiation, apoptosis, and stress responses; GATA1, FOG1, TAL-1, and EKLF (Erythroid Kruppel-like Factor, also called KLF1) are master transcriptional regulators of erythropoiesis; BC11A, transcriptional repressor B-cell lymphoma/leukemia 11A, is a transcriptional repressor of erythropoiesis; TGF-β, transforming growth factor-β, regulates cell growth and differentiation, apoptosis, etc.; NF-kB, the nuclear factor kB, could regulate the expression of genes involved in cell proliferation, migration, and apoptosis; Bcl-xL, B-cell lymphoma extra-large, is an anti-apoptotic Bcl-2 protein; mTOR, mammalian target of rapamycin, is a protein kinase regulating cell growth, survival, metabolism, and immunity; Wnt, wingless-type, the ligand of Wnt-signaling, are unique directional growth factors that contribute to both cell proliferation and polarity; WISP1, Wnt1-inducible signaling pathway protein 1, a target of Wnt1, mediates cell proliferation and apoptosis, etc.; REST, the repressor element 1-silencing transcription, is a repressor of neuronal genes during embryonic development and regulates a network of genes that mediate cell death in the aging human brain (); NRF1, nuclear factor erythroid 2-related factor-1, is a endoplasmic reticulum-bound transcription factor that regulates protein homeostasis; AMPK, AMP-activated protein kinase, plays a major role in regulating cellular energy balance; SIRT1, silent information regulator 2 homolog 1, is a protein deacetylase that mediates cell self-renewal; IGF, insulin-like growth factor, induces the signaling networks, which are vital in modulating multiple fundamental cellular processes, such as cell growth, survival, proliferation, and differentiation.

Candidate Homo sapiens genes, from OCR of the figure and alias matching: EPOR, JAK2, EPO, GATA1, BCL11A, BCR, REST, MTOR, NRF1, SIRT1
Candidate Mus musculus genes, from OCR of the figure and alias matching: Epor, Jak2, Epo, Gata1, Bcl11a, Bcr, Rest, Mtor, Nrf1, Sirt1
